Disease: Relapsing fever
KEGG disease H00427
Category: Infectious disease

Relapsing fever is a bacterial infectious disease caused by spirochaetes belonging to the genus Borrelia and is transmitted by ticks or lice. Louse-borne relapsing fever is now geographically limited, but tick-borne relapsing fever still causes major health problems in Africa. The symptoms are variable. Although relapsing fever is considered a transient disease, it persists as a residual infection in the brain, which can be reactivated on immunosuppression.

[Pathogens]
* Borrelia recurrentis (Louse-borne relapsing fever)
* Borrelia duttonii (Tick-borne relapsing fever)
* Borrelia hermsii (Tick-borne relapsing fever)
* Borrelia turicatae (Tick-borne relapsing fever)
* Borrelia crocidurae (Tick-borne relapsing fever)
* Borrelia coriaceae (Tick-borne relapsing fever)
* Borrelia miyamotoi (Tick-borne relapsing fever)

[Drugs]
* Tetracycline hydrochloride
* Doxycycline
* Doxycycline hyclate
* Doxycycline calcium
* Minocycline hydrochloride
* Demeclocycline hydrochloride

[Classification]
* Infectious diseases > Bacterial infections > Infections caused by spirochaetes
* Human diseases in ICD-11 classification > 01 Certain infectious or parasitic diseases > Other bacterial diseases > 1C1J  Relapsing fever

[Comment]
* Vectors: Pediculus humanus (body louse), Ornithodoros moubata (African tick)

[Cross-references]
* ICD-11: 1C1J
* ICD-10: A68
* MeSH: D012061
* MedlinePlus: 001350

[References]
* Cutler SJ. Relapsing fever--a forgotten disease revealed. J Appl Microbiol 108:1115-22 (2010) doi:10.1111/j.1365-2672.2009.04598.x
* Larsson C et al. Current issues in relapsing fever. Curr Opin Infect Dis 22:443-9 (2009) doi:10.1097/QCO.0b013e32832fb22b
* Cutler SJ. Possibilities for relapsing fever reemergence. Emerg Infect Dis 12:369-74 (2006) doi:10.3201/eid1205.050899
